FTMT (Homo sapiens): relations recorded in HumanCyc
The pairs below are inferred automatically from reactions and complexes. Any citations are for those, not for the pair itself.

FTMT catalyses a step that follows the step catalysed by HMOX1 [PMID 10467099]; HMOX2.
FTMT controls consumption of iron(2+) [PMID 2154449, 9162052, 9722559, 11323407, 15201052, 16405854].
FTMT controls production of iron(3+) [PMID 2154449, 9162052, 9722559, 16405854].